Compound: beta-Amyrin
KEGG compound C08616
Also called: beta-Amyrenol

Properties
- Formula: C30H50O
- Exact mass: 426.3862
- Mol weight: 426.72

Reactions
- (S)-2,3-Epoxysqualene <=> beta-Amyrin (R06469, EC 5.4.99.39)
- beta-Amyrin + Oxygen <=> Soyasapogenol B (R06501)
- beta-Amyrin + [Reduced NADPH---hemoprotein reductase] + Oxygen <=> 24-Hydroxy-beta-amyrin + [Oxidized NADPH---hemoprotein reductase] + H2O (R09604, EC 1.14.14.134)
- beta-Amyrin + [Reduced NADPH---hemoprotein reductase] + Oxygen <=> 11alpha-Hydroxy-beta-amyrin + H2O + [Oxidized NADPH---hemoprotein reductase] (R09815, EC 1.14.14.152, 1.14.13.134)
- beta-Amyrin + 2 [Reduced NADPH---hemoprotein reductase] + 2 Oxygen <=> 11-Oxo-beta-amyrin + 3 H2O + 2 [Oxidized NADPH---hemoprotein reductase] (R09817, EC 1.14.14.152, 1.14.13.134)
- beta-Amyrin + Oxygen + [Reduced NADPH---hemoprotein reductase] <=> Erythrodiol + [Oxidized NADPH---hemoprotein reductase] + H2O (R10921, EC 1.14.14.126, 1.14.13.201)
- beta-Amyrin + 3 Oxygen + 3 [Reduced NADPH---hemoprotein reductase] <=> Oleanolic acid + 3 [Oxidized NADPH---hemoprotein reductase] + 4 H2O (R10924, EC 1.14.14.126, 1.14.13.201)
- beta-Amyrin + [Reduced NADPH---hemoprotein reductase] + Oxygen <=> Maniladiol + [Oxidized NADPH---hemoprotein reductase] + H2O (R11975, EC 1.14.14.63)
- beta-Amyrin + [Reduced NADPH---hemoprotein reductase] + Oxygen <=> Daturadiol + [Oxidized NADPH---hemoprotein reductase] + H2O (R11976, EC 1.14.14.64)
- beta-Amyrin + [Reduced NADPH---hemoprotein reductase] + Oxygen <=> 16alpha-Hydroxy-beta-amyrin + [Oxidized NADPH---hemoprotein reductase] + H2O (R12367, EC 1.14.14.171)

Pathways
- Sesquiterpenoid and triterpenoid biosynthesis (map00909)
- Biosynthesis of various plant secondary metabolites (map00999)
- Biosynthesis of terpenoids and steroids (map01062)
- Metabolic pathways (map01100)
- Biosynthesis of secondary metabolites (map01110)

Modules
- QS-7 biosynthesis, 2,3-epoxysqualene => QS-7 (M00971)

Classification
- Lipids > PR  Prenol lipids > PR01 Isoprenoids > PR0106 C30 isoprenoids (triterpenes) > PR010615 Oleanane triterpenoids
- Phytochemical compounds > Terpenoids > Triterpenoids (C30) > Oleananes

Comment
- alpha-Amyrin

Cross-references
- CAS: 559-70-6
- PubChem: 10809
- ChEBI: 10352
- LIPIDMAPS: LMPR0106150015
- KNApSAcK: C00003738
- J-GLOBAL: J6.490D
